A-factor type gamma-butyrolactone 1'-reductase (1S-forming)
EC 1.1.1.413
Class: Oxidoreductases > Acting on the CH-OH group of donors > With NAD+ or NADP+ as acceptor
Systematic name: (3R,4R)-3-[(1S)-1-hydroxyalkyl]-4-(hydroxymethyl)oxolan-2-one:NADP+ 1'-oxidoreductase
Also called: barS1 (gene name)

[Reaction]
  a (3R,4R)-3-[(1S)-1-hydroxyalkyl]-4-(hydroxymethyl)oxolan-2-one + NADP+ = a (3R,4R)-3-alkanoyl-4-(hydroxymethyl)oxolan-2-one + NADPH + H+

[Reactions in KEGG]
  (3R,4R)-3-[(1S)-1-Hydroxyalkyl]-4-(hydroxymethyl)oxolan-2-one + NADP+ <=> (3R,4R)-3-Alkanoyl-4-(hydroxymethyl)oxolan-2-one + NADPH + H+ (R11776)

[Substrates]
  (3R,4R)-3-[(1S)-1-hydroxyalkyl]-4-(hydroxymethyl)oxolan-2-one; NADP+

[Products]
  (3R,4R)-3-alkanoyl-4-(hydroxymethyl)oxolan-2-one; NADPH; H+

[Comment]
  The enzyme, which is found in bacteria that produce virginiae-butanolide (VB) type gamma-butyrolactone autoregulators, reduces its substrate stereospecifically, forming a hydroxyl group in the (S) configuration.

[Orthologs]
  A-factor type gamma-butyrolactone 1'-reductase (1S-forming) (barS1, K22322)

[History]
  EC 1.1.1.413 created 2017

[References]
  Shikura N et al. barS1, a gene for biosynthesis of a gamma-butyrolactone autoregulator, a microbial signaling molecule eliciting antibiotic production in Streptomyces species. J Bacteriol 184:5151-7 (2002) PMID:12193632
